Candidate Homo sapiens genes, from OCR of the figure and alias matching: RPS6KB1, MAPK9, MAPK10, AKT3, MAPK1, PRKAG2, MAPK8, MAPK3, AKT2, PRKAG3, AKT1, RPS6KB2, SLC2A1, PRKAA2, PRKAG1, PRKAB1, PRKAB2, PRKAA1, TGFB1

Caption: Summary of changes in cell signaling pathways in mouse kidneys as a result of CypD ablation. Increased expressions of phospho-AKT S473 and phospho-p70S6K and pAMPK (in males only) were observed in Ppif−/− mice. Additionally, Ppif−/− females (presented on the right side of the image) showed a reduced expression of TGFβ1 as well as higher expression of phosphorylated ERK1/2 and p38 proteins. ↑: increase compared to WT controls, ↓: decrease compared to WT controls. Please note that a direct link between the phosphorylation of Akt and phosphorylation of MAP kinases p38 and ERK1/2 is not fully confirmed in the here used mouse model. Please also note that, since our experiments were performed in the whole kidney, the exact contribution of each subcellular fraction to the observed changes requires further investigation.
Paper: Mitochondrial cyclophilin D ablation is associated with the activation of Akt/p70S6K pathway in the mouse kidney. Jelena Klawitter, et al. Sci Rep. 2017;7:10540. PMC5585384, F6
Pathway figure: Summary of changes in cell signaling pathways in mouse kidneys as a result of CypD ablation
